MNXR199766: reaction in the MetaNetX namespace

Reaction: S-adenosyl-L-homocysteine (MNXM1102167) + CO2 (MNXM13) + pivaloyl-[ACP domain within AprA PKS] (MNXM1563055) = S-adenosyl-L-methionine (MNXM1363767) + 2,2-dimethylmalonyl-[ACP domain within AprA PKS] (MNXM1562856)
Mass and charge balanced.
EC numbers: 2.1.1

The same reaction in each source database:
- MetaCyc RXN-23074: S-adenosyl-L-methionine + 2,2-dimethylmalonyl-[ACP domain within AprA PKS] => pivaloyl-[ACP domain within AprA PKS] + S-adenosyl-L-homocysteine + CO2
